Reaction catalysed:
- adenosylcob(III)inamide + GTP = adenosylcob(III)inamide phosphate + GDP + H(+)
- adenosylcob(III)inamide + ATP = adenosylcob(III)inamide phosphate + ADP + H(+)
Rhea reactions: adenosylcob(III)inamide + GTP = adenosylcob(III)inamide phosphate + GDP + H(+) (RHEA:15765); adenosylcob(III)inamide + ATP = adenosylcob(III)inamide phosphate + ADP + H(+) (RHEA:15769)
Pathways recorded on its proteins:
- Cofactor biosynthesis; adenosylcobalamin biosynthesis; adenosylcobalamin from cob(II)yrinate a,c-diamide (10)

Swiss-Prot proteins (5 in 5 organisms):
- Escherichia coli (strain K12): cobU (P0AE76)
- Escherichia coli O157:H7: cobU (P0AE77)
- Pseudomonas aeruginosa (strain ATCC 15692 / DSM 22644 / CIP 104116 / JCM 14847 / LMG 12228 / 1C / PRS 101 / PAO1): cobP (Q9I466)
- Salmonella typhimurium (strain LT2 / SGSC1412 / ATCC 700720): cobU (Q05599)
- Sinorhizobium sp: cobP (P29931)

This is EC 2.7.1.156, adenosylcobinamide kinase.
Other names: adenosylcobinamide kinase/adenosylcobinamide-phosphate guanylyltransferase; AdoCbi kinase/AdoCbi-phosphate guanylyltransferase
Class: Transferases (EC 2.-.-.-) > Transferring phosphorus-containing groups (EC 2.7.-.-) > Phosphotransferases with an alcohol group as acceptor (EC 2.7.1.-)
Comments:
- In Salmonella typhimurium LT2, under anaerobic conditions, CobU (EC 2.7.7.62 and EC 2.7.1.156), CobT (EC 2.4.2.21), CobC (EC 3.1.3.73) and CobS (EC 2.7.8.26) catalyze reactions in the nucleotide loop assembly pathway, which convert adenosylcobinamide (AdoCbi) into adenosylcobalamin (AdoCbl).
- CobT and CobC are involved in 5,6-dimethylbenzimidazole activation whereby 5,6-dimethylbenzimidazole is converted to its riboside, alpha-ribazole.
- The second branch of the nucleotide loop assembly pathway is the cobinamide (Cbi) activation branch where AdoCbi or adenosylcobinamide-phosphate is converted to the activated intermediate AdoCbi-GDP by CobU.
- The final step in adenosylcobalamin biosynthesis is the condensation of AdoCbi-GDP with alpha-ribazole, which is catalyzed by CobS (EC 2.7.8.26), to yield adenosylcobalamin.
- CobU is a bifunctional enzyme that has both kinase (EC 2.7.1.156) and guanylyltransferase (EC 2.7.7.62) activities.
- However, both activities are not required at all times.
- The kinase activity has been proposed to function only when S.typhimurium is assimilating cobinamide whereas the guanylyltransferase activity is required for both assimilation of exogenous cobinamide and for de novo synthesis of adenosylcobalamin.
